# HLA-DRB7
Organism: Homo sapiens

Receptors in cell-cell communication lists:
- LAG3 (Lymphocyte activation gene 3 protein): listed by ICELLNET v2; Checkpoint: Lag3; PMID 26927206, 22437870